Organism: Saccharopolyspora erythraea (strain ATCC 11635 / DSM 40517 / JCM 4748 / NBRC 13426 / NCIMB 8594 / NRRL 2338)

Sub-pathway: chorismate from D-erythrose 4-phosphate and phosphoenolpyruvate
Step 2 of 7: 3-dehydroquinate synthase, gene aroB (SACE_2067), UniProt A4FBE8, EC 4.2.3.4
  7-phospho-2-dehydro-3-deoxy-D-arabino-heptonate = 3-dehydroquinate + phosphate [RHEA:21968]
  Cofactors: Co(2+), Zn(2+), NAD(+)
  Location: Cytoplasm
  Function: Catalyzes the conversion of 3-deoxy-D-arabino-heptulosonate 7-phosphate (DAHP) to dehydroquinate (DHQ).
  Evidence for the pathway: by sequence model
Step 3 of 7: 3-dehydroquinate dehydratase, gene aroQ (SACE_2068), UniProt A4FBE9, EC 4.2.1.10
  3-dehydroquinate = 3-dehydroshikimate + H2O [RHEA:21096]
  Evidence for the pathway: by sequence model
Step 5 of 7: Shikimate kinase, gene aroK (SACE_2066), UniProt A4FBE7, EC 2.7.1.71
  shikimate + ATP = 3-phosphoshikimate + ADP + H(+) [RHEA:13121]
  Cofactors: Mg(2+)
  Location: Cytoplasm
  Function: Catalyzes the specific phosphorylation of the 3-hydroxyl group of shikimic acid using ATP as a cosubstrate.
  Evidence for the pathway: by sequence model
Step 6 of 7: 3-phosphoshikimate 1-carboxyvinyltransferase, gene aroA (SACE_6435), UniProt A4FNI0, EC 2.5.1.19
  3-phosphoshikimate + phosphoenolpyruvate => 5-O-(1-carboxyvinyl)-3-phosphoshikimate + phosphate [RHEA:21256]
  Location: Cytoplasm
  Function: Catalyzes the transfer of the enolpyruvyl moiety of phosphoenolpyruvate (PEP) to the 5-hydroxyl of shikimate-3-phosphate (S3P) to produce enolpyruvyl shikimate-3-phosphate and inorganic phosphate.
  Evidence for the pathway: by sequence model
Step 7 of 7: Chorismate synthase, gene aroC (SACE_2065), UniProt A4FBE6, EC 4.2.3.5
  5-O-(1-carboxyvinyl)-3-phosphoshikimate = chorismate + phosphate [RHEA:21020]
  Cofactors: FMNH2
  Function: Catalyzes the anti-1,4-elimination of the C-3 phosphate and the C-6 proR hydrogen from 5-enolpyruvylshikimate-3-phosphate (EPSP) to yield chorismate, which is the branch point compound that serves as the starting substrate for the three terminal pathways of aromatic amino acid biosynthesis. This reaction introduces a second double bond into the aromatic ring system.
  Evidence for the pathway: by sequence model

Pathway: chorismate biosynthesis (metabolic intermediate biosynthesis) in Saccharopolyspora erythraea (strain ATCC 11635 / DSM 40517 / JCM 4748 / NBRC 13426 / NCIMB 8594 / NRRL 2338).
